# Ribosomal protein S6 kinase alpha-6 (gene RPS6KA6, UniProt Q9UK32, HMDBP01377); also called 90 kDa ribosomal protein S6 kinase 6, RSK-4, Ribosomal S6 kinase 4, S6K-alpha-6, p90-RSK 6, p90RSK6, pp90RSK4

Organism: Homo sapiens
EC: 2.7.11.1
General function: Involved in protein serine/threonine kinase activity
Specific function: Serine/threonine kinase that may play a role in mediating the growth-factor and stress induced activation of the transcription factor CREB
Domains: Pkinase (PF00069), Pkinase_C (PF00433)

## Associated metabolites
Magnesium; Adenosine triphosphate; ADP

## Gene Ontology
Function: cation binding; protein kinase activity; protein serine/threonine kinase activity; atp binding; ion binding; metal ion binding; binding; catalytic activity; transferase activity; transferase activity, transferring phosphorus-containing groups; kinase activity; magnesium ion binding; purine nucleoside binding; adenyl nucleotide binding; adenyl ribonucleotide binding; nucleoside binding
Process: phosphorus metabolic process; cellular metabolic process; metabolic process; intracellular protein kinase cascade; signal transmission via phosphorylation event; protein amino acid phosphorylation; phosphate metabolic process; signal transmission; signaling process; phosphorylation

## References
PMID 14702039, PMID 18669648, PMID 15772651, PMID 17344846, PMID 10644430